ilicicolin C (cpd38790) in ModelSEED biochemistry

formula C23H30ClO4, charge -1; SMILES C/C(=C\Cc1c([O-])c(Cl)c(C)c(C=O)c1O)CC[C@@]1(C)[C@H](C)CCC(=O)[C@@H]1C; InChIKey IJEHYEVNWOYGMS-WGUBEYSISA-M

Synonyms: 5-chloro-2,4-dihydroxy-6-methyl-3-[(E)-3-methyl-5-[(1S,2R,6R)-1,2,6-trimethyl-3-oxocyclohexyl]pent-2-enyl]benzaldehyde

ChEBI 146156

Formed in:
- ilicicolin A epoxide => ilicicolin C (rxn55396)
Consumed in:
- NADPH + O2 + H+ + ilicicolin C => 2 H2O + NADP + ascochlorin (rxn55397)